Possible Homo sapiens genes, matched automatically to the figure's text: XK, NLRP1, PRKAA1, PRKAA2, PRKAB1, PRKAB2, PRKAG1, PRKAG2, PRKAG3, TP53, TP63, TP73, GABPA, NFE2L2, KEAP1, SOD1, SOD2, SOD3, PARP1, HMOX1

Caption: Schematic diagram of the anticancer mechanism of cepharanthine in cervical cancer through the AMPK/P53 and Nfr2/Keap1 pathways. Cepharanthine has an anticancer effect on human cervical cancer cells that is dependent on mitochondria-mediated intrinsic apoptosis through the modulation of the phosphorylating-AMPK/P53 pathway, upregulation of Bax expression, downregulation of Bcl-2 expression and induction of ROS production. Concurrently, cepharanthine increased ROS accumulation to induce oxidative stress by regulating the Nrf2/Keap1 pathway. NAC, an ROS scavenger, inhibited the ROS accumulation and reversed the apoptotic cell death of cepharanthine-treated cervical cancer cells. The chart drawing was performed using https://ailog.tw/lifelog/2021/06/10/picture-manager/ (accessed on 18 April 2025)
Paper: Cepharanthine Induces Oxidative Stress and Apoptosis in Cervical Cancer via the Nrf2/Keap1 Pathway. Ya-Hui Chen, et al. Antioxidants (Basel). 2025 Nov;14(11). PMC12649129, F11
Pathway figure: Anticancer mechanism of cepharanthine in cervical cancer through the AMPK/P53 and Nfr2/Keap1 pathways
